# sad-glsB-yneG

Organism: Escherichia coli K-12 MG1655
Source: RegulonDB 14.5
Location: 1611966-1614703, reverse strand
Promoter sequences: the transcription start is the capital letter

Genes in order:
1. sad (b1525): succinate semialdehyde dehydrogenase (NAD(P)+) Sad
2. glsB (b1524): glutaminase 2
3. yneG (b1523): DUF4186 domain-containing protein YneG

Transcription units:
- glsB, yneG. Weak evidence.
- sad. Weak evidence.
- sad, glsB, yneG; activated by DNA-binding transcriptional regulator PtrR-L-glutamine. Weak evidence, PMID 35835781.
